triptonide (part 2 of 2)
Mus musculus, Comparative Toxicogenomics Database, MeSH C084079

- Smad4, Smad5, Smad7, Smarca5, Smarcal1, Smarcc2, Smim38, Smim40, Smim8, Smkr1-ps, Smn1, Smu1, Smyd1, Snai3, Snap23, Snapc3, Sncg, Snd1, Snhg14, Snhg15, Snhg17, Snhg8, Snora73a, Snord104, Snord3a, Snrk, Snrnp25, Snrnp35, Snrnp40, Snrp1c-ps1, Snrpe, Sntb1, Snx1, Snx11, Snx27, Snx29, Snx3, Snx31, Sobp, Socs2, Socs6, Sohlh1, Sorbs1, Sorl1, Sort1, Sox13, Sox15, Sox18, Sox2ot, Sox8, Sp100, Sp110, Sp4, Sp6, Sp7, Sp9, Spa17, Spag17, Spag6, Spata17, Spata25, Spata31f1a, Spcs2, Spdef, Spdye4b, Specc1, Speer4e1, Speer5-ps1, Speer8-ps1, Spef1, Spem1, Spem2, Spesp1, Spg7, Spi1, Spink10, Spink13, Spint1, Spint2, Spn, Spns2, Spns3, Spo11, Spock2, Spon1, Spopfm1, Spopfm2, Spopfm3, Sppl2b, Spr, Spred3, Spring1, Sprr1a, Sprr2a1, Sprr2a2, Sprtn, Spry4, Spryd7, Spsb1, Spsb3, Spta1, Sptan1, Sptbn2, Sptbn4, Sptbn5, Spty2d1, Spx, Spz1, Srcin1, Srms, Srp14, Srp72, Srr, Srrm1, Srrm2, Srrm3, Srrm4, Srrt, Srsf3, Ssbp2, Ssh1, St14, St3gal6, St6galnac1, St8sia6, Stab1, Stag3, Stamos, Stard4, Stat6, Stc1, Stil, Stim1, Stk16, Stk31, Stk32c, Stk33, Stk4, Stmn3, Stoml1, Stoml3, Ston1, Stox1, Stpg3, Stpg4, Stra8, Strip2, Stx1a, Stx1b, Stxbp2 (PMID 33045310)
- Stxbp5l, Styxl1, Styxl2, Sub1, Suco, Sugct, Sugp2, Sulf1, Sult2b1, Sult5a1, Sult6b2, Sumf1, Sumo1, Sun1, Supt20, Supt3, Supt4a, Supt5, Susd1, Susd2, Susd4, Suv39h1, Sv2a, Sv2c, Sva, Svep1, Svop, Svopl, Svs4, Swi5, Swt1, Sycp1-ps1, Sycp3, Syn2, Syna, Syne2, Synm, Synpo2, Synpo2l, Syt11, Syt12, Sytl1, Sytl4, Sytl5, Syvn1, T2, Tac4, Tacr1, Tacr3, Taf1, Taf13, Taf4b, Taf5l, Taf7, Taf7l, Taf9, Taf9b, Tafa3, Tagln, Tagln3, Taldo1, Tank, Tapbp, Tapt1, Tas1r1, Tas1r2, Tas1r3, Tas2r108, Tas2r126, Tas2r135, Tas2r137, Tas2r143, Tasl, Tat, Tax1bp1, Tax1bp3, Tbc1d10b, Tbc1d10c, Tbc1d24, Tbc1d30, Tbck, Tbkbp1, Tbpl1, Tbrg4, Tbx10, Tbx2, Tbx20, Tbx21, Tbx4, Tc2n, Tcaf2, Tcaf3, Tcam1, Tceal7, Tcf23, Tcfl5, Tchh, Tcp11, Tcp11x2, Tcp11l2, Tcstv1a, Tcstv3, Tcstv6a, Tcta, Drc5, Tcte2, Tdpoz1, Tdpoz3, Tdpoz4, Tdpoz5, Tdpoz7, Tdpoz8, Tdpoz9, Tdpoz9-ps1, Tdrd5, Tdrp, Tecta, Tectb, Tedc2, Teddm2, Tefm, Tek, Tekt5, Tenm2, Tent5c, Tepsin, Terb2, Tes, Tesc, Tesl1, Tesmin, Tex101, Tex11, Tex12, Tex13b, Tex14, Tex15, Tex19.1, Tex19.2, Tex21, Tex29, Tex44, Tex52, Tfap2e, Tfb2m, Tfcp2l1, Tfe3, Tfec, Tfip11, Tfpi, Tfr2 (PMID 33045310)
- Tfrc, Tg, Tgfb2, Tgfbrap1, Tgm1, Tgm3, Tgm4, Tgm5, Tgm6, Tgm7, Tgoln1, Tha1, Thap6, Themis, Themis2, Themis3, Thoc2, Thpo, Thsd7b, Thumpd3, Thy1, Ticam2, Ticrr, Tie1, Tigd4, Tigd5, Timeless, Timm10b, Timm23, Tincr, Tjp3, Tk2, Tktl1, Tlcd1, Tlcd2, Tlcd3a, Tle4, Tll2, Tln1, Tln2, Tlr13, Tlr9, Tlx1, Tlx2, Tm4sf19, Tm4sf20, Tm4sf4, Tm6sf1, Tm7sf2, Tmbim6, Tmc2, Tmc4, Tmc5, Tmc6, Tmc7, Tmc8, Slc9d1, Tmed5, Tmeff2, Tmem116, Tmem121b, Tmem132b, Tmem132c, Tmem139, Tmem140, Tmem141, Tmem151a, Tmem151b, Tmem154, Tmem156, Tmem161a, Tmem164, Tmem167, Tmem168, Tmem179, Tmem181b-ps, Tmem184a, Tmem184c, Tmem198, Tmem200a, Tmem200b, Tmem208, Tmem210, Tmem212, Tmem215, Tmem221, Tmem223, Tmem230, Tmem234, Tmem235, Tmem236, Tmem243, Tmem25, Tmem254, Tmem255a, Tmem260, Tmem263, Tmem267, Tmem269, Cdc50c, Tmem35a, Tmem35b, Tmem38a, Tmem41b, Tmem45a2, Tmem51, Tmem59l, Tmem63b, Tmem72, Tmem79, Tmem87a, Tmem91, Tmem92, Tmod2, Tmpo, Tmprss11f, Tmprss12, Tmprss7, Tmprss9, Tmt1a3, Tmub1, Tnf, Tnfaip8l2, Tnfrsf11a, Tnfrsf12a, Tnfrsf13c, Tnfrsf17, Tnfrsf19, Tnfrsf22, Tnfrsf23, Tnfrsf26, Tnfrsf4, Tnfrsf8, Tnfrsf9, Tnfsf13b, Tnip2, Tnk1, Tnnc1, Tnnc2, Tnni1, Tnni3k, Tnrc18, Tob1, Tollip, Tomm40, Tomm6, Tomt, Tonsl, Top2b, Topbp1 (PMID 33045310)
- Tor1aip1, Tpbg, Tpd52l2, Tph2, Tpm3, Tpmt, Tpp1, Tppp, Tppp3, Tprkb, Traf1, Traf7, Trak2, Tram1, Trank1, Trappc1, Trappc11, Trappc2, Trappc6a, Trarg1, Trcg1, Trdc, Treml2, Trex2, Trf, Trhr2, Trib1, Trim10, Trim14, Trim25, Trim30b, Trim38, Trim39, Trim41, Trim43a, Trim45, Trim63, Trim66, Trim69, Trim7, Trim71, Trim72, Trim75, Trim80, Trip11, Trip12, Trip6, Trmt1, Tyw2, Trmt1l, Trnau1ap, Trnt1, Trp53cor1, Trp53inp1, Trp53rkb, Trp73, Trpa1, Trpc1, Trpc3, Trpc4ap, Trpm1, Trpm2, Trpm3, Trpm6, Trpm8, Trpv1, Trpv3, Trpv4, Tsc1, Tsc22d4, Tsga10, Tsga10ip, Tshr, Tsix, Tsks, Tspan10, Tspan31, Tspyl2, Tspyl3, Tssc4, Tssk1, Tssk2, Tssk3, Tssk5, Tssk6, Ttbk1, Ttc14, Ttc16, Ttc21a, Ttc24, Ttc33, Ttc36, Ttc38, Ttc39a, Ttc8, Tti1, Ttk, Ttll11, Ttll13, Ttll3, Ttn, Tub, Tuba3a, Tubb1, Tubb2a, Tubb4a, Tufm, Tulp1, Twf2, Txlnb, Txlng, Txndc16, Txnl4a, Tysnd1, Tyw1, U2af1l4, Uba52, Ubap1, Ube2a, Ube2e3, Ube2f, Ube2h, Ube2n, Ube2ql1, Ube2v1, Ubl3, Ubl5, Ubl7, Ubn2, Ubqln4, Ubxn1, Uchl1, Uckl1os, Ucn, Ucp1, Ufm1, Ufsp1, Ugt1a10, Ugt2b34, Ugt8a, Uhmk1, Ulbp1, Unc13b, Unc5a, Unc5b, Unc80, Uncx, Uox, Upb1, Upk1a (PMID 33045310)
- Upk3b, Upk3bl, Uqcr10, Uqcrc2, Urm1, Urod, Uros, Usb1, Usf1, Ush2a, Ushbp1, Usp17la, Usp17lb, Usp17lc, Usp17ld, Usp17le, Usp20, Usp32, Usp49, Usp51, Usp53, Usp7, Uspl1, Utrn, Uts2, Uts2r, Uvrag, Uvssa, Uxs1, Vamp1, Vav1, Vax2os, Vdac3, Veph1, Vil1, Vim, Vinac1, Vma21, Vmn1r32, Vmn1r4, Vmn1r5, Vmn2r1, Vmn2r129, Vmn2r2, Vmn2r83, Vps26a, Vps9d1, Vsig2, Vsx1, Vsx2, Vtn, Vwa2, Vwa3a, Vwa5b1, Vwa5b2, Vwa7, Vwce, Vwf, Wap, Wapl, Was, Wasf1, Wasf3, Washc2, Washc3, Wbp2, Wdr20, Wdr25, Wdr35, Wdr38, Wdr45, Wdr49, Wdr53, Wdr83, Wdr91, Wdtc1, Wfdc3, Wfikkn1, Wfikkn2, Wipi2, Wnk2, Wnk3, Wnt1, Wnt11, Wnt2b, Wnt3a, Wnt8a, Wnt8b, Wrap73, Wscd2, Xcr1, Xirp1, Xist, Xkr6, Xkrx, Xpo1, Xpo4, Xpo6, Xrra1, Ybx1, Ybx2, Yif1b, Yipf2, Yipf6, Yjefn3, Ythdf1, Ywhab, Ywhaz, Zan, Zap70, Chchd2l2, Zbtb11os1, Zbtb32, Zbtb43, Zbtb49, Zbtb7b, Zbtb8b, Zc3h12d, Zc3h18, Zc3h7a, Zdbf2, Zdhhc1, Zdhhc23, Zdhhc24, Zdhhc3, Zdhhc5, Zdhhc9, Zeb2os, Zfand2a, Zfp106, Zfp119b, Zfp182, Zfp185, Zfp24, Zfp263, Zfp276, Zfp280d, Zfp296, Zfp317, Zfp318, Noazfp, Zfp352, Zfp353-ps, Zfp36, Zfp367, Zfp422, Zfp426, Zfp444, Zfp445, Zfp451 (PMID 33045310)
- Zfp457, Zfp507, Zfp534, Zfp541, Zfp568, Zfp575, Zfp607b, Zfp641, Zfp654, Zfp655, Zfp664, Zfp667, Zfp715, Zfp783, Zfp800, Zfp819, Zfp821, Zfp853, Zfp867, Zfp92, Zfp941, Zfp945, Zfp946, Zfp952, Zfp959, Zfyve27, Zfyve28, Zg16, Zgrf1, Zhx1, Zkscan14, Zkscan5, Zkscan7, Zmat1, Zmym1, Zmynd10, Zmynd12, Znhit3, Znhit6, Znrf4, Zp3, Zpld1, Zranb2, Zscan10, Zscan18, Zscan25, Zscan4a, Zscan4b, Zscan4c, Zscan4d, Zscan4e, Zscan4f, Zscan4-ps1, Zscan4-ps2, Zscan4-ps3, Zscan5b, Zswim2, Zswim3, Zswim5, Zswim6 (PMID 33045310)

Triptonide results in decreased expression of mRNA:
- Aasdhppt, Aatf, Abcc1, Abcc5, Abcd3, Abhd11os, Abhd12, Abhd14a, Abi2, Abi3bp, Ablim1, Abraxas2, Acadm, Acbd4, Aco1, Acp6, Acsl4, Actg1, Actn4, Adam22, Adamts10, Adamts14, Adarb1, Adck5, Adcy9, Adgra3, Adgrg1, Adgrg6, Adgrl1, Adra1b, Afap1l2, Afdn, Afmid, Agap1, Agl, Agpat2, Agpat4, Ahdc1, Ak5, Akap1, Akap13, Akap9, Alad, Aldh18a1, Aldh1l2, Alg13, Alg8, Alkbh4, Alkbh7, Alkbh8, Alms1, Amigo1, Ampd2, Ampd3, Anapc4, Angel2, Ank3, Ankrd13b, Ankrd13d, Ankrd40, Anks6, Anp32a, Anp32b-ps1, Anpep, Anxa4, Aox1, Ap1g2, Ap1m1, Ap2a1, Ap3d1, Apbb2, Apex2, Apobec1, Apobec3, Apool, Araf, Arb2a, Arfgap2, Arfgef1, Arhgap18, Arhgap39, Arhgap5, Arhgef10l, Arhgef11, Arhgef12, Arhgef19, Arhgef25, Arhgef39, Arhgef40, Arid4a, Arl10, Arl13b, Arl6, Armc10, Armcx4, Dcph1, Arnt, Arpc3, Arsi, Arvcf, Asb13, Ascc2, Aspm, Atad3a, Atg4a, Atoh8, Atp5f1d, Atp8a1, Atp8b2, Atpsckmt, Atxn7l1, Atxn7l2, Aurkb, Awat2, Azi2, B4galnt4, B4galt4, B9d1os, Bag2, Bcl2l1, Bcl3, Bcl7a, Bcl7c, Bcl9, Bdh2, Bdp1, Bend4, Bhlhe40, Bicc1, Bicra, Birc3, Blmh, Blvrb, Bmf, Bmp7, Bmper, Bnip3, Bola1, Bola3, Borcs5, Bptf, Brd3, Brf2, Brsk1, C1qtnf1, C1qtnf6, C2cd5, C4a, C9orf72, Cacna1a (PMID 33045310)
- Cacna1c, Cacna2d1, Cad, Camkk1, Capg, Capn5, Caprin1, Caps2, Carm1, Cars1, Cars2, Casp12, Casp8ap2, Castor2, Cbll1, Cbx3, Cbx6, Cc2d2a, Ccdc126, Ccdc136, Ccdc163, Ccdc174, Ccdc28b, Ccdc50, Ccdc61, Ccdc88a, Ccl2, Ccn5, Ccng2, Ccnj, Cct3, Cd276, Cd300lb, Cd68, Cdc123, Cdc25b, Cdca2, Cdca7, Cdh10, Cdh3, Cdin1, Cdk10, Cdk14, Cdk16, Cdk19, Cdk5rap1, Cdkl2, Cdon, Cebpg, Celf4, Cenpa, Cenpl, Cenpv, Cep112it, Cep131, Cep164, Cep170, Cep250, Cep57l1, Cep89, Cers2, Cers6, Cfap161, Cfap410, Cfap69, Cfap91, Cfh, Cgn, Chd1l, Chd7, Chkb, Chmp4b, Chst10, Ciart, Cibar1, Cilk1, Ciz1, Clcn4, Cldn34c1, Clip1, Clk4, Clpb, Clptm1, Clstn1, Clstn3, Clta, Ift38, Cnih1, Cnot3, Cnpy3, Col16a1, Col1a1, Col7a1, Coq7, Coro6, Coro7, Cpne1, Cpne8, Cpsf4, Cradd, Crebbp, Crlf3, Crls1, Crocc, Crtc3, Cryzl1, Csnk1g1, Ctbp1, Ctc1, Ctdsp1, Ctnnd2, Cttn, Cuedc1, Cul7, Cwc27, Cxcl1, Cxcl10, Cxcl12, Cyb5r1, Cyp11a1, Cyrib, Cyth1, Czib, D2hgdh, Dab2ip, Dars1, Dbf4, Dbn1, Dbndd2, Dbp, Dcaf15, Dcaf17, Dctd, Dctn6, Dcun1d1, Dcun1d2, Ddah2, Ddx39a, Deaf1, Dedd, Dek, Dennd2b, Deptor, Dgkd, Dgkq, Dhrs13, Dhrs3, Dhx32, Dhx34, Diaph2 (PMID 33045310)
- Dip2a, Dipk1b, Dis3l, Dixdc1, Dkc1, Dkk3, Dlc1, Dld, Dlg1, Dlgap5, Dmd, Dmpk, Dmtf1, Dmxl2, Dna2, Dnajb14, Dnajc11, Dnajc13, Dnajc19, Dnajc21, Dnajc7, Dnm1, Dnm1l, Dnm3os, Dnmt3b, Dock1, Dock7, Dok1, Dok7, Dolpp1, Dpy19l4, Dscc1, Dtl, Dtna, Dtnb, Dtwd2, Dubr, Dus1l, Dusp12, Dvl1, Dvl2, Dync2h1, Dysf, Dzip1l, E2f4, Ech1, Echdc1, Eef2k, Efemp2, Efna2, Efna4, Ehmt1, Ehmt2, Eif2ak4, Eif2b4, Elmo1, Eml1, Emsy, Enah, Eno1, Enpp1, Enpp2, Enpp3, Entpd5, Entpd6, Entrep1, Entrep3, Epb41, Epb41l1, Ephb3, Ephx2, Epo, Eprs1, Eps8, Eps8l2, Erg28, Ergic1, Eri2, Erlin1, Esr1, Etfdh, Etv4, Exoc1, Exoc3l, Exosc10, Eya1, Eya3, Ezh2, F3, Faah, Faap100, Fads6, Fam110b, Fam114a1, Sir2l1, Fam13a, Mims1, Fam3a, Fam53a, Fam53c, Fanca, Fancc, Fancd2, Farp1, Fastkd1, Fastkd2, Fbf1, Fbh1, Fbxl17, Fbxl2, Fbxl3, Fbxl5, Fbxo9, Fdx2, Fdxr, Fgd1, Fgd4, Fgfr1, Fgfr2, Fhip1a, Fhod1, Fign, Fip1l1, Firre, Fkbp1a, Fkbp5, Flna, Flot2, Fnbp1, Fnbp1l, Fndc3b, Fndc4, Foxd2os, Foxn3, Foxp2, Foxred2, Fpgs, Frmd5, Fryl, Fxn, Fzr1, G0s2, Gabbr1, Garre1, Gart, Gas2l3, Gas7, Gcnt3, Gdpd3, Gem (PMID 33045310)
- Gemin6, Glcci1, Gli2, Glod4, Glrb, Gmip, Gnasas1, Gnb1l, Gnb5, Gne, Gnl3l, Gnptab, Golim4, Gpi1, Gpr141, Gpr149, Gpr161, Gprin3, Gps1, Gramd1a, Grb14, Greb1l, Gria3, Grik5, Grsf1, Grwd1, Gsap, Gss, Gsta2, Gsto2, Gtf2h2, Gtf2i, Gtf2ird1, Gtpbp6, Gtpbp8, Gxylt2, H1f1, H1f2, H1f4, H1f5, H2-Ab1, H2ac19, H2ac25, H2bc26, H2bc4, H2bc8, H2-Q7, H3c10, H3c7, H3c8, Hadh, Halr1, Hbs1l, Hdac2, Heatr3, Heatr5a, Heg1, Herc3, Hexd, Hhat, Hibch, Hip1, Hipk1, Hivep3, Hmces, Hmga2, Hmgb1, Hnrnpa3, Hnrnpd, Hnrnpdl, Hnrnph1, Hnrnpk, Hnrnpl, Hnrnpll, Hnrnpr, Hnrnpul1, Hoga1, Hook2, Hopx, Hoxa7, Hoxc4, Hp1bp3, Hps3, Hps5, Hs3st1, Hs6st1, Hspa4l, Hspa5, Hspe1-ps2, Hsph1, Htra1, Hus1, Huwe1, Hyal1, Idh2, Idh3g, Ifih1, Ifrd2, Ift122, Ift81, Ift88, Igf2r, Igfbp4, Igfbp5, Ikbke, Ikzf2, Il15, Il15ra, Il22ra1, Il24, Il27ra, Il4ra, Ilf3, Ilkap, Impa2, Impdh1, Ing2, Ino80b, Inpp5b, Inpp5j, Insc, Ints3, Ints7, Ip6k2, Ip6k3, Ipo7, Iqsec1, Iqsec2, Irak1, Irf3, Itgb2, Itprid2, Jade2, Jak2, Jmjd1c, Jph1, Kalrn, Kank3, Kat2a, Kcnt2, Kdm7a, Keap1, Kif1c, Kif21a, Kif23, Kif3a, Kifc3, Klc1, Klf3, Klhl13 (PMID 33045310)
- Klhl18, Klhl32, Kmt2e, Kpna1, Krabd3, Krtcap2, Ktn1, Lacc1, Lama1, Lama3, Lamp3, Lap3, Larp1, Larp7, Lca5, Ldlr, Ldlrad3, Lhfpl2, Lhpp, Lhx9, Lif, Lig1, Lime1, Limk1, Lins1, Lmbrd1, Lpar1, Lpcat1, Lpcat2, Lpin2, Lrba, Lrch2, Lrp1, Lrp8, Lrp8os2, Lrrc47, Lrrk1, Lrsam1, Lsm10, Lsm14a, Lsm4, Lsm6, Lsp1, Lxn, Ly6a, Ly6e, Lyn, Macroh2a2, Macroh2a3, Maf1, Magi2, Mamld1, Mamstr, Manba, Manea, Map2, Map2k7, Mapk1ip1, Mapkapk5, Marchf8, Mark2, Mast4, Mavs, Maz, Mbtps2, Mcm10, Mcm6, Mcrip1, Meaf6, Med27, Med8, Mef2a, Megf10, Meis1, Meis2, Men1, Met, Mettl14, Mettl22, Mettl26, Mettl3, Mgat3, Mgst1, Mgst2, Mical3, Mid1, Mid1ip1, Miip, Mindy4, Mink1, Mipol1, Misp3, Mlh3, Mllt10, Mllt3, Mmp11, Mmp14, Mmp16, Mms22l, Mnat1, Mocs1, Mogat2, Mon2, Mospd3, Mpdz, Mpeg1, Pfn2, Mr1, Mrpl3, Mrpl30, Mrps35, Mrps9, Mrtfa, Msantd4, Msh2, Msl1, Msrb3, Mt1, Mtbp, Mtf2, Mtfmt, Mtg1, Mthfsl, Mtmr11, Mtmr12, Mtmr4, Mtss2, Mtus1, Mutyh, Mvb12a, Myadm, Myg1, Myo10, Myo9a, Mzf1, Hemk2, Naa10, Naa38, Naa60, Naa80, Nadk, Nat9, Nav1, Nav2, Naxd, Nbn, Ncam1, Ncaph2, Nck2, Nckipsd, Ndufaf1 (PMID 33045310)
- Ndufaf4, Ndufaf6, Ndufs7, Nedd1, Nelfb, Nemp2, Nexn, Nfia, Nfix, Nherf2, Nhsl1, Niban2, Niban3, Ninl, Nipsnap3b, Nkap, Nme6, Nmi, Nol4l, Nos1ap, Nphp1, Npm1, Npy1r, Nr0b2, Nr2c2, Nr2f2, Nr2f6, Nrbp1, Nrdc, Nrg2, Nrip1, Nrp2, Nsd2, Nsfl1c, Nt5c, Nt5dc1, Nucb1, Nudt22, Nup107, Nup210, Nup37, Nup93, Nupr1, Oasl1, Obsl1, Ociad1, Ogt, Ola1, Olfm1, Olfml2b, Ophn1, Osbpl9, Osgep, Otub2, Otud4, Otx1, Oxr1, P4ha2, Pabir2, Pabpn1, Pacsin2, Pacsin3, Pafah1b1, Paics, Pak3, Palld, Palm, Pals2, Pan2, Paox, Parp1, Parp11, Parvaos, Pbx2, Pcbd1, Pcbp3, Pcbp4, Pccb, Pcdh18, Pcdh19, Pcdh7, Pcdhb14, Pcdhb15, Pcdhb19, Pcdhb20, Pcdhb22, Pclaf, Pcm1, Pcmtd2, Pcnx3, Pcyt1a, Pdcd2, Pde3b, Pde4a, Pde5a, Pdk1, Pdlim2, Pdzd4, Pea15a, Peli1, Pes1, Pex11b, Pex2, Pfkfb4, Pgap2, Pgls, Phactr1, Phc2, Phf10, Phf14, Phf21a, Phip, Phka2, Phldb1, Phospho1, Phyhd1, Pick1, Pik3c2b, Pik3ca, Pik3cd, Pik3r1, Pikfyve, Pip4p1, Pip5k1bos, Pip5k1c, Pir, Pitpnm2, Pla2g6, Plagl2, Plcb4, Plcd1, Plcg1, Plcl2, Plcxd1, Pld1, Plekha1, Plekha2, Plekha5, Plekhm3, Plekho1, Plekho2, Plgrkt, Plin4, Plxdc1, Plxnd1, Pmm1, Pms1, Pnisr, Pnpla7, Poc1b (PMID 33045310)
- Podnl1, Pold2, Polg, Polr1a, Polr3e, Por, Pou5f2, Pou6f1, Pparg, Ppdpf, Ppfia1, Ppfibp1, Ppil3, Ppip5k2, Ppox, Ppp1r12b, Ppp2r2d, Ppp4r1l-ps, Ppp4r3b, Pramel42, Pramel7, Prdm10, Prdm16, Prdm5, Prdx6, Prkcd, Prkci, Prkg2, Prmt1, Prmt2, Prmt6, Proscos, Proser2, Proser3, Prpf19, Prpf40a, Prpf8, Prpsap2, Prrg1, Prrg2, Prrt2, Prx, Psen2, Psip1, Psmd9, Psmg4, Pstk, Ptbp1, Ptger4, Ptms, Ptov1, Ptpn13, Ptprd, Ptprf, Pts, Pum2, Pus7, Pvr, Pwwp3a, Pxdc1, Pxylp1, R3hdm2, R74862, Rab11fip5, Rab28, Rab34, Rab3a, Rab3il1, Rab4b, Rab6a, Rab7b, Rab9, Rabl3, Rabl6, Rad23a, Rad51d, Rai1, Ralgapa2, Ralgds, Ralgps2, Raly, Ramp2, Ranbp17, Rangrf, Rap1a, Rap1gds1, Rapgef3, Rarg, Rasa4, Rassf7, Rbak, Rbck1, Rbm10, Rbm3, Rbm47, Rbm8a, Rc3h1, Rcbtb1, Rcc2, Rdx, Recql5, Relb, Rex1bd, Rexo5, Rfx7, Rgl1, Rgs12, Rhot1, Rif1, Rin2, Ripk1, Rita1, Rnaseh2a, Rnf170, Rnf24, Rnf44, Rnu1a1, Rnu5g, Ror1, Rorc, Rp2, Rpain, Rpl22, Rpl28, Rpp40, Rps10, Rps19-ps11, Rps26, Rps27l, Rps6ka3, Rptor, Rrm2, Rspry1, Rsu1, Rtel1, Rtn4, Rufy2, Rufy3, Runx1t1, Rusf1, Ruvbl2, Ryk, S100pbp, Safb, Samd1, Samt1c, Sar1a, Sars2, Sbf2, Sbno2 (PMID 33045310)
- Scamp4, Scaper, Scly, Scmh1, Scn3a, Scn5a, Sdad1, Sec22a, Selenop, Sema4g, Senp6, Sephs1, Septin8, Septin9, Serpinb8, Serpinh1, Set, Setd2, Setd5, Sf1, Sfmbt2, Sfrp2, Sfswap, Sgf29, Sgk1, Sgk3, Sgpl1, Sh2b1, Sh3bp1, Sh3bp5, Sh3rf1, Sh3tc1, Sh3tc2, Sharpin, Shc1, Shroom2, Sirt4, Slc10a7, Slc12a5, Slc16a3, Slc22a23, Slc22a4, Slc24a3, Slc25a13, Slc25a14, Slc29a1, Slc2a1, Slc35h1, Slc37a2, Slc37a3, Slc38a1, Slc39a10, Slc39a3, Slc39a9, Slc40a1, Slc41a2, Slc43a3, Slc4a2, Slc4a3, Slc4a4, Slc50a1, Slc6a9, Slc7a11, Slc9a6, Slmap, Smarcad1, Smarcb1, Smarcc1, Smarcd2, Smc4, Smg9, Smpd2, Sms, Smtn, Snhg12, Snord118, Snord12, Snord49a, Snord49b, Snx12, Snx14, Snx21, Snx8, Sorbs2, Sorbs2os, Sos2, Sp1, Sp2, Spag1, Spag7, Sparc, Spart, Spata13, Spata24, Speg, Spg11, Spice1, Spin2c, Spns1, Srek1, Srgap1, Srgap2, Srgap3, Srm, Srsf5, Ssbp1, Ssna1, Ssr2, St3gal2, St3gal4, St3gal5, Stard10, Stard5, Stau2, Steap2, Steap3, Stk11, Stk11ip, Stk36, Stra6, Strada, Strn4, Stt3a, Stx18, Stx2, Stx6, Stx8, Supt6, Surf2, Surf6, Suz12, Swap70, Sybu, Syce2, Syde2, Syne1, Syne4, Syngap1, Syngr1, Syngr2, Synj2, Sypl1, Tacc2, Taf1d, Tamm41, Tanc1, Tap2, Tarbp2, Tars2, Tbc1d17 (PMID 33045310)
- Tbc1d31, Tbc1d4, Tbl1xr1, Tbl2, Tbl3, Tcea2, Tcf24, Tcf3, Tcf4, Tcof1, Tdrd3, Tead4, Telo2, Tenm4, Terf1, Tet2, Tet3, Tgm2, Thap3, Thrb, Tia1, Timm44, Timp2, Tk1, Tle2, Tle5, Tle6, Tlk1, Tlr5, Tm9sf1, Tmbim1, Tmcc2, Tmco4, Tmeff1, Tmem123, Tmem131l, Tmem150b, Tmem169, Tmem176b, Tmem184b, Tmem192, Tmem201, Tmem219, Tmem237, Gprasp3, Tmem39a, Tmem39b, Tmem53, Tmem63a, Tmem9, Tnc, Tnfrsf1a, Tnfsf12, Tnfsfm13, Tnpo3, Tns1, Tns3, Togaram2, Tom1l2, Tomm5, Top2a, Tpd52, Tpk1, Tpra1, Tpt1, Traf3, Trib3, Trim24, Trim26, Trim27, Trim46, Trmt11, Trmt61a, Trp53bp1, Trps1, Trrap, Tsc22d1, Tsc22d3, Tsen2, Tsg101, Tspan7, Ttc3, Ttc4, Ttc7, Ttll5, Tube1, Tulp3, Txnrd3, Tyk2, Tyms, Tyw5, U2af1, Uba5, Ubap2l, Ube2s, Ubr1, Ubr4, Ubxn6, Uckl1, Uevld, Uhrf1, Ulk4, Ung, Unk, Upf1, Upf3b, Use1, Usp10, Usp21, Usp24, Usp30, Usp33, Usp34, Usp35, Usp43, Usp8, Utp20, Utp6, Vangl2, Vars1, Vash2, Vav3, Vegfa, Vezt, Vldlr, Vps13c, Vps13d, Vps16, Vps26c, Vps4b, Vps54, Vps72, Vps8, Vrk2, Vrk3, Vsig10, Wac, Wars2, Wdr4, Wdr44, Wdr73, Wdr75, Wdr76, Wipf1, Wnt10a, Wnt4, Wnt6, Wnt7b, Wsb2, Xaf1 (PMID 33045310)
- Xiap, Xrcc1, Xrn1, Yap1, Yars2, Ywhae, Zbtb12, Zbtb14, Zbtb18, Zbtb20, Zbtb44, Zbtb7c, Zc3h12b, Zc3hc1, Zcchc7, Zdhhc12, Zdhhc17, Zdhhc21, Zfand1, Zfand2b, Zfas1, Zfhx4, Zfp1, Zfp12, Zfp125, Zfp169, Zfp180, Zfp235, Zfp248, Zfp275, Zfp277, Zfp280c, Zfp326, Zfp329, Zfp354a, Zfp358, Zfp384, Zfp408, Zfp420, Zfp446, Zfp513, Zfp606, Zfp61, Zfp62, Zfp652, Zfp661, Zfp668, Zfp692, Zfp707, Zfp708, Zfp740, Zfp747, Zfp775, Zfp78, Zfp809, Zfp821, Zfp862-ps, Zfp90, Zfp931, Zfp974, Zfr2, Zmym3, Zmynd8 (PMID 33045310)

Triptonide affects the expression of mRNA:
- Aasdh, Abca3, Abhd11, Abi1, Abl1, Ablim2, Abtb3, Acacb, Acap3, Acin1, Acsl1, Adamts7, Adamtsl4, Add1, Adgrl2, Adgrl3, Adpgk, Aftph, Agap2, Agbl5, Ahcyl2, Aimp1, Ak1, Aldh3a2, Alpk1, Als2, Als2cl, Anapc15, Ankrd16, Ankrd24, Ankrd42, Ankrd61, Ankrd9, Ano1, Ap4b1, Apoe, Apol6, Arap1, Arc, Arfgap1, Arfip2, Arhgap17, Arhgap24, Arhgef2, Arhgef4, Arid5a, Arl16, Armc9, Armcx3, Arnt2, Asap1, Asb3, Ash2l, Atf5, Atg7, Atp11b, Atp1a3, Atp2b4, Atp5pf, Atp6ap1, Atp6v0b, Atp6v1a, Atp8b3, Atp8b5, Atr, Atxn2, B4galt2, B9d2, Bad, Baz2a, Bcap29, Bcas3, Bcat2, Bcl2l2, Bclaf1, Bcs1l, Becn1, Birc6, Bmi1, Bnc2, Brca2, Brd4, Brinp3, Bscl2, C8g, Camk2d, Capzb, Carf, Cbarp, Cbfa2t2, Cbx7, Ccdc15, Ccdc71, Ccdc74a, Cchcr1, Cct8, Cd81, Cdc14b, Cdc42bpa, Cdk1, Celf1, Celf2, Cenpi, Cep295, Cep57, Cfap298, Cflar, Chd2, Chek2, Chfr, Cimap1a, Cipc, Cit, Dhdds, Clasp1, Clasp2, Clcn2, Cldn15, Clic3, Cltc, Cnot2, Cnppd1, Cntrob, Coil, Col12a1, Cops4, Coro1c, Cox4i1, Cpeb1, Crat, Crcp, Crispld2, Crtc2, Ctnnb1, Ctnnd1, Ctps2, Ctsa, Ctsh, Cul4b, Cyb5rl, Cybc1, Cyld, D6Ertd527e, Dab2, Dapk3, Dbi, Dcaf11, Dclre1c, Ddr1, Ddr2, Ddx39b (PMID 33045310)
- Dennd10, Depdc5, Dgcr2, Dguok, Dhx30, Dlg3, Dlg4, Dlk2, Dmac2, Dnaja3, Dnajb4, Dnajc8, Dnhd1, Dnm2, Dnmt1, Dohh, Donson, Dpf1, Dph3, Dram2, Dtx2, Dynlrb1, E2f7, Ears2, Ebna1bp2, Ece2, Echdc2, Eef1b2, Efna1, Eif4a1, Eif4e2, Eif4g1, Eif5a, Elmod3, Eloc, Elovl6, Elp5, Eml4, Eno3, Erc1, Etfbkmt, Etv1, Evi5l, Ewsr1, Exosc7, Eya4, Faf2, Faim, Fam168a, Fam229b, Fam98c, Fance, Fanci, Fastk, Fblim1, Fbxl19, Fbxo24, Fdps, Fignl1, Fiz1, Fkbp4, Flvcr1, Fmo1, Fmr1, Fndc4, Foxp3, Frmd4a, Fryl, Fubp3, Fyn, Gapvd1, Gas2l1, Gas5, Gbf1, Gbp5, Gdi1, Gemin8, Get4, Gigyf2, Gins1, Gmnn, Gnaz, Gnb2, Gng12, Gp1bb, Gpatch1, Gpatch2, Gpi1, Gpr160, Gps2, Grin3b, Qtman, Gtf2a2, Gtf2ird1, Gtf3c2, Gtpbp3, Gucd1, Guf1, H6pd, Hace1, Harbi1, Hexim2, Hgf, Hjurp, Hmgb3, Hnrnph2, Hnrnpm, Hoxa11os, Hoxaas2, Hsd17b12, Hspa8, Iars1, Iffo1, Igf2, Igsf9b, Ikbkg, Il1rl1, Ilk, Imp4, Inpp4a, Ipo9, Iqcc, Irf1, Ist1, Itga7, Itpa, Itsn1, Jade1, Kat7, Katnal2, Kbtbd3, Kctd17, Kdm2b, Kif7, Klf15, Klhl26, Kmt5a, Kmt5c, Krit1, L3mbtl2, Lancl2, Lats2, Lbx2, Ldha, Limd2, Lmf1, Lmo4, Lnpk, Lpp, Lrp11 (PMID 33045310)
- Lrrk1, Lsm2, Lsm7, Lyar, Mad1l1, Madd, Maged2, Magi1, Manf, Map3k12, Map4, Map6, Mapk4, Mapk8ip3, Mars1, Mast1, Mast2, Mat2a, Matk, Mboat7, Mcm9, Mdfic, Mdh2, Mdk, Mdm2, Med23, Megf6, Mff, Slc75a1, Mga, Mical3, Mier1, Mif4gd, Mindy1, Mlxip, Mmp2, Mocs2, Mospd1, Mpc1, Mrpl15, Mrpl48, Mrps17, Kdg4, Mrtfb, Msmo1, Mtdh, Mterf1a, Mthfsd, Mtif3, Mtmr14, Mus81, Myl12a, Myo18a, Myo1d, Myo5a, Myo7a, Myrf, N4bp2l1, Nacc2, Nadk2, Nae1, Nans, Ncoa2, Ncoa4, Ncoa6, Ncoa7, Ncstn, Nek1, Nelfcd, Nf2, Nfat5, Nfe2l1, Nrf1, Nfkb2, Nfxl1, Ngef, Nipa2, Nol9, Nop58, Nr3c1, Nrcam, Nudt17, Nudt3, Nudt9, Numbl, Oacyl, Odf2, Odf2l, Osgin1, Osgin2, Otud5, Pakap, Pank2, Patj, Paxx, Pcdhga12, Pcolce, Pcyox1l, Pdik1l, Pds5a, Per1, Pex3, Pgm2l1, Phb1, Phf12, Phtf1, Pias3, Pigb, Pigp, Pih1d1, Pik3ip1, Pisd, Pja1, Pknox1, Pknox2, Pla2g4a, Plce1, Pld3, Plekhg3, Plscr3, Pml, Pnkp, Poc1a, Pofut2, Polrmt, Pou2f1, Ppa2, Ppm1h, Ppp1cc, Ppp1r12a, Ppp1r3b, Prdm15, Preb, Prepl, Prex2, Prkag2, Prpf3, Prrx2, Psmc3, Psmd12, Psrc1, Ptgr2, Ptpa, Ptpn2, Pttg1, Pwwp3b, Pxdn, Qars1, Qdpr, R3hdm2, Rab11b (PMID 33045310)
- Rab23, Rab29, Rab33b, Ranbp1, Rapsn, Rbbp5, Rbm39, Rbm41, Rbpms, Rccd1, Rcor3, Recql, Reps1, Resf1, Rfx5, Rhoj, Rhot2, Ric1, Riox2, Rnf111, Rnf13, Rnf157, Rnf220, Rnf38, Rnf4, Rnpepl1, Rpap2, Rpe, Rpf2, Rpgrip1, Rpl13a, Rpl21, Rprd1b, Rpusd3, Runx1, Samhd1, Scamp3, Scml2, Sdf4, Sds, Sema3b, Sema4d, Sema6c, Senp7, Sfi1, Sgce, Shc4, Shisa5, Sinhcaf, Sipa1, Slc12a8, Slc15a3, Slc25a22, Slc26a6, Slc30a9, Slc35f6, Slc44a2, Slc44a5, Slc45a4, Slc6a6, Slc9a8, Slx4ip, Smarca2, Smg1, Smpd4, Smyd2, Snapc4, Snhg16, Snhg3, Snrnp70, Snx10, Snx16, Spata7, Specc1l, Sphk1, Sptbn1, Sra1, Src, Srcap, Srl, Srsf2, Ssbp3, St6galnac6, Stard3nl, Stat1, Stau1, Stx4a, Stx5a, Stxbp1, Sugp2, Sult2b1, Sumo3, Syncrip, Syt7, Tacc3, Tafazzin, Tango2, Taok3, Tbc1d14, Tbc1d19, Tcf12, Tcf7l2, Terf2, Tex10, Tex26, Tex30, Tfdp2, Tfpt, Thra, Thrap3, Tle3, Tlr3, Tmcc1, Tmem134, Tmem205, Tmem209, Tmem67, Tnip1, Tnrc6a, Tom1l1, Tor1aip2, Tpcn2, Tpp2, Trabd, Trappc6b, Trappc9, Triobp, Trip4, Trmt2a, Trp53, Tsen34, Ttc17, Ttc41, Ttll4, Ttll9, Tut4, Ube2c, Ube2j2, Ube2m, Ube3a, Ube4a, Ubl4a, Ubtf, Ugt1a6a, Uhrf2, Unc45a, Unc93b1, Uqcc5, Usf2, Usp36 (PMID 33045310)
- Usp5, Utp25, Uxt, Vamp4, Vill, Vps11, Vps29, Wbp11, Wdr19, Wdr41, Wdr45b, Wdr48, Wdr62, Wdr77, Wfdc3, Wnk1, Wwox, Xndc1, Xntrpc, Xylb, Ypel3, Ypel4, Zbtb37, Zbtb46, Zc3h15, Zeb1, Zer1, Zfand6, Zfp1, Zfp142, Zfp217, Zfp346, Zfp473, Zfp532, Zfp68, Zfp703, Zfp74, Zfp874a, Zfp939, Zfta, Zfyve19, Zkscan17, Zmiz1, Zmiz2, Zmynd11, Znhit1, Zscan12, Zscan21, Zswim9, Zyx, Zzz3 (PMID 33045310)

Triptonide results in increased cleavage of protein:
- Casp3 (PMID 33045310)

Interactions in context:
- OBOX4-PS35 affects the reaction [triptonide results in increased cleavage of CASP3 protein] (PMID 33045310)
- OBOX4-PS9 affects the susceptibility to triptonide (PMID 33045310)

Effects on cell and tissue processes:
- OBOX4-PS35 affects the reaction [triptonide results in increased apoptotic process], in Spermatocytes, Cell Line (PMID 33045310)
- triptonide results in increased apoptotic process, in Spermatocytes, Cell Line (PMID 33045310)
- OBOX4-PS35 affects the reaction [triptonide results in increased autophagy], in Spermatocytes, Cell Line (PMID 33045310)
- triptonide results in increased autophagy, in Spermatocytes, Cell Line (PMID 33045310)
- OBOX4-PS35 affects the reaction [triptonide results in decreased cellular metabolic process], in Spermatocytes, Cell Line (PMID 33045310)
- triptonide results in decreased cellular metabolic process, in Spermatocytes, Cell Line (PMID 33045310)
- OBOX4-PS35 affects the reaction [triptonide results in increased protein lipidation], in Spermatocytes, Cell Line (PMID 33045310)
- triptonide results in increased protein lipidation, in Spermatocytes, Cell Line (PMID 33045310)
